The montanine biosynthetic pathway: Schematic representation showing the important steps of the montanine-type alkaloid formation in Amaryllidaceae plants,,–
Amaryllidaceae alkaloids: identification and partial characterization of montanine production in Rhodophiala bifida plant. Andressa Reis, et al. Sci Rep. 2019;9:8471. PMC6559983, F2
